enilconazole
Ciona intestinalis, Comparative Toxicogenomics Database, MeSH C017435

Enilconazole affects the expression of mRNA:
- GAD, OTP, POU-IV (PMID 19124165)
